Casz1 (MGI:MGI:1196251)
Organism: Mus musculus
Type: Gene Ontology causal activity model

Annotated activities:
- Casz1 acts causally upstream of or within negative regulation of amacrine cell differentiation [PMID 25654255]
- Casz1 acts causally upstream of or within retinal bipolar neuron differentiation [PMID 24467707]
- Casz1 acts causally upstream of or within retinal rod cell fate commitment [PMID 25654255]
- Casz1 acts causally upstream of or within negative regulation of retinal cone cell fate commitment [PMID 25654255]
- Casz1 acts causally upstream of or within negative regulation of cell differentiation [PMID 25654255]
- Casz1 acts causally upstream of or within negative regulation of neuron differentiation [PMID 25654255]